Reaction: Triterpenoid = (S)-2,3-epoxysqualene
Not balanced or not checked.

The same reaction in each source database:
- KEGG: (S)-2,3-Epoxysqualene <=> Triterpenoid
- ModelSEED: Squalene 2,3-oxide = Triterpenoid

Names: R03201

Source identifiers: KEGG R03201, ModelSEED rxn06340
MetaNetX MNXR108015
